YPL264C (SGD:S000006185)
Organism: Saccharomyces cerevisiae S288C
Type: Gene Ontology causal activity model

Annotated activities:
- YPL264C has no recorded molecular function [GO_REF:0000015]
- YPL264C has no recorded biological process [GO_REF:0000015]
Other statements:
- YPL264C (located in membrane) [PMID 12524434]